Pathway figure: What to expect from drug targeting factor XI?
Paper: What to expect from drug targeting factor XI?. Magdolna Nagy, et al. Cardiovasc Res. 2022 Jun;118(10):e72-e74. PMC9328285, F1
Candidate Homo sapiens genes, from OCR of the figure and alias matching: KLKB1, RIPK4, SPINK5, APBA1, BTK

Caption: Central role of FXI(a) in the coagulation system. Inflamed or damaged endothelial layer results in exposure of tissue factor and activation of platelets and neutrophils leading to activation of the extrinsic pathway (via FVII) or contact pathway (via FXII), respectively. FXI activated by either by FXIIa or the feedback loop of thrombin will result in further thrombin generation though the intrinsic pathway. Attenuation of FXI activity inhibiting either FXI or FXIa leads to reduced thrombin formation and venous thromboemblism (light arrows), while the extrinsic pathway and the contact pathway remain unaffected (dark arrows).
